Curated chemical-gene interactions, Comparative Toxicogenomics Database (part 3 of 3)
Organism: Mus musculus

- Wdr48, Wdr62, Wdr73, Wdr75, Wdr86, Wdr89, Wdsub1, Wipf1, Wnk1, Wnk4, Wnt1, Wnt11, Wnt3a, Wnt5b, Wnt6, Wscd2, Wtap, Xab2, Xkr5, Xpo1, Xpo4, Xpo5, Xrcc1, Xrcc5, Xrcc6, Xrn2, Y, Yap1, Ybey, Ybx2, Yeats2, Yeats4, Yju2, Ypel4, Ythdf1, Ythdf3, Ywhaq, Yy1, Zbed3, Zbed4, Zbtb1, Zbtb10, Zbtb11, Zbtb12, Zbtb2, Zbtb39, Zbtb40, Zbtb48, Zbtb49, Zbtb5, Zbtb8os, Zc3h12c, Zc3h13, Zc3h15, Zc3h18, Zc3h4, Zc3hav1, Zc3hav1l, Zc3hc1, Zcchc17, Zcchc3, Zcchc8, Zcwpw1, Zdhhc21, Zdhhc6, Zdhhc7, Zeb1, Zfand1, Zfand3, Zfat, Zfhx4, Zfp1, Zfp101, Zfp105, Zfp111, Zfp113, Zfp12, Zfp143, Zfp146, Zfp157, Zfp180, Zfp202, Zfp217, Zfp24, Zfp248, Zfp268, Zfp277, Zfp280d, Zfp317, Zfp326, Noazfp, Zfp345, Zfp35, Zfp369, Zfp383, Zfp397, Zfp408, Zfp41, Zfp410, Zfp42, Zfp423, Zfp446, Zfp473, Zfp518a, Zfp521, Zfp526, Zfp532, Zfp536, Zfp553, Zfp57, Zfp60, Zfp618, Zfp62, Zfp629, Zfp638, Zfp646, Zfp647, Zfp664, Zfp667, Zfp687, Zfp69, Zfp691, Zfp750, Zfp760, Zfp768, Zfp820, Zfp850, Zfp866, Zfp870, Zfp90, Zfp93, Zfp948, Zfp977, Zfyve26, Zgrf1, Zkscan17, Zpld1, Zpr1, Zscan21, Zswim5, Zswim9, Zup1, Zw10, Zwilch, Zxdc, Zzz3 (PMID 37019170)
- Aard, Abca1, Abcb10, Abcc9, Ablim1, Acp4, Acta2, Adam4, Adam5, Adm, Adora2a, Agbl1, Ak4, Akap13, Akap4, Aldh1b1, Alg14, Ambp, Ampd3, Angpt2, Angpt4, Ankrd37, Anxa1, Anxa13, Aoah, Ap1s2, Apex2, Arhgap19, Arhgap26, Arhgef19, Arl6ip6, Asap2, Asf1b, Asic2, Aspm, Atad2b, Atf7ip, Atp10d, Atp13a5, Atp5f1d, Atp6v1g2, Aurka, Aurkb, Axdnd1, B3galt1, B4galt1, B4galt6, Bag3, Bcl9, Bend3, Bicc1, Bicra, Birc6, Blm, Bmpr1b, Bmpr2, Bnip3, Brca1, Brca2, Brip1, Btbd35f24, Btbd35f5, Btla, Btnl4, Cacng4, Calca, Calml4, Cavin2, Cbarp, Cc2d2a, Ccdc167, Ccna2, Ccne1, Ccng1, Ccng2, Ccnjl, Cd109, Cd1d1, Cd248, Cd46, Cd55, Cd68, Cdc25a, Cdc6, Cdca2, Cdca3, Cdca5, Cdh17, Cdhr4, Cdk14, Cdo1, Cend1, Cenpi, Cenpm, Cenpx, Cep135, Ces1h, Cfb, Chaf1a, Chd8, Chml, Chn2, Chpf, Chrna3, Chrnb4, Chst15, Chst8, Cldn34b4, Clec2f, Clec4a1, Clec5a, Clspn, Clvs1, Cma2, Cmc2, Cnot6, Cnr1, Cntfr, Cntnap2, Coq7, Cox4i2, Cpa4, Cpap, Cpeb2, Cped1, Ctnnd1, Ctxn1, Cwh43, Cybb, Cyp2c66, Cyp39a1, Cyyr1, D17H6S56E-5, Dad1, Dag1, Dazl, Dbh, Dcbld2, Dck, Ddo, Ddx46, Defb13, Defb34, Defb5, Dennd1c, Depdc1a, Dhcr24, Dhfr, Dipk2a, Dixdc1 (PMID 34520793)
- Dlgap5, Dna2, Dnajc5, Dock5, Dock8, Dok2, Dpy19l1, Dpysl5, Dscc1, Dsg1a, Dtl, Dut, Dysf, Dzip1l, E2f1, E2f2, E2f3, E2f7, E2f8, Eaf2, Ear10, Ebf1, Ebf3, Eeig2, Egfl6, Egln3, Egr1, Ehd2, Eif4ebp2, Eme1, Eml1, Eno4, Enoph1, Enpp1, Enpp3, Erc1, Ercc6l, Esco2, Esp38, Espl1, Etv1, Exo1, F2r, F2rl2, Fabp2, Fam111a, Fam149b, Fam162a, Fam163a, Fam181b, Fam20b, Fam81b, Sack1d, Fanca, Fancb, Fanci, Fbxo48, Fbxo5, Fen1, Fhl2, Fignl1, Flrt3, Fmr1, Fndc5, Fntb, Foxa1, Fry, Fstl4, Ftdc2, Fyb1, Fzd5, Fzd7, G2e3, Garem1, Gata6os, Gdap10, Gen1, Gfra2, Gimap1, Gins1, Gins2, Gkn1, Glcci1, Glrb, Gnptab, Golm1, Gpn2, Gpr22, Gpr33, Gpr34, Grb7, Greb1l, Grk5, Haspin, Gtse1, H1f5, H2ac1, H2az2, H2bc13, H2bc21, H2bc3, H2bc4, H2bc8, H3c7, H3c8, H4c8, H4c9, Hacd1, Hdac9, Hepacam, Hey2, Hipk2, Hmgb3, Hmmr, Hnrnph2, Hoxb2, Hpd, Hpse2, Hrc, Hsd17b13, Htr3a, Htr3b, Htr6, Igdcc3, Igsf1, Igsf5, Il11ra1, Il1rapl1, Bpnt2, Inhba, Inppl1, Irx6, Isl1, Itga8, Itih4, Itpr1, Jaml, Jup, Kbtbd11, Kcnf1, Kcnj1, Kcnj12, Kcnk7, Kcns1, Kcns2, Kctd7, Kdm8, Keg1, Kif11, Kif15 (PMID 34520793)
- Kif18b, Kif20a, Kif20b, Kif23, Kif2c, Klk9, Kng1, Krt1, Krt18, Krt23, Krtap16-3, Krtap19-1, Krtap22-2, Krtap4-9, Krtap9-3, Krtap9-5, Larp7, Lat, Layn, Lce3a, Lcp2, Lfng, Lgr5, Lhcgr, Lin28b, Lingo1, Lmnb1, Lmo1, Lmo3, Lpcat2b, Lrig1, Lrp2, Lrp5, Lrrc1, Lrrc4, Lrrc4c, Lrrd1, Lrrn3, Lrrn4, Lrrtm3, Lsm2, Lsm6, Lvrn, Ly6g6c, Ly86, Mab21l2, Mad2l1, Map3k13, Mapk1ip1l, Marcks, Mast4, Mastl, Mat1a, Mcm10, Mcm3, Mcm4, Mcm5, Mcm6, Mdc1, Med14, Med16, Med29, Megf9, Meis2, Melk, Slc60a2a, Mgarp, Mical2, Mid1, Mier1, Mis18a, Mki67, Mknk2, Mmp15, Mmp17, Morn3, Mrpl18, Mrpl34, Msln, Mtfr2, Mvk, Myb, Mybl2, Mycbp, Mylip, Myof, Eef1akmt1, Naaladl2, Nab2, Nanos1, Nasp, Nat8f2, Ncdn, Necab1, Net1, Neu4, Nfib, Nhsl1, Nlrc4, Nr2f2, Nr4a2, Nr4a3, Nrn1, Nsl1, Nt5dc2, Nuak1, Nuf2, Nup85, Nusap1, Nyap2, Ogfod2, Olfml3, Oosp2, Oprm1, Or10ag2, Or10w1, Or12d17, Or14c41, Or1e33, Or1f19, Or1j10, Or1n2, Or2w3, Or3a1, Or4a71, Or4c107, Or4c15b, Or4g17, Or4p8, Or52e18, Or52e4, Or52m1, Or5ac19, Or5ac23, Or5ak25, Or5b118, Or5b119, Or5p58, Or5t17, Or6c209, Or7e175, Or7e178, Or7g21, Or8b55, Or8g21, Or8g30, Or8k27, Or9g3, Orai1, Orc1 (PMID 34520793)
- Otud6b, P2ry6, Pank3, Pask, Pate12, Pbx3, Pcare, Pcdhb12, Pcgf3, Pclaf, Pcsk6, Pcyt1b, Pdk1, Pds5b, Pdzd2, Peg10, Peg3, Phactr4, Phox2a, Phox2b, Phtf2, Pidd1, Pik3c2g, Pim2, Pip5k1c, Pipox, Pknox1, Pla2g2a, Plcz1, Plekha2, Plekha8, Plk1, Plxna4, Pnma3, Pnma5, Poc1b, Pola1, Polh, Polq, Polr2d, Polr3g, Ppef1, Ppfibp2, Ppm1l, Pramel19, Prc1, Prickle1, Prim2, Prkca, Prkd3, Prpf4, Prps2, Prr11, Prr29, Prss51, Psg27, Ptch1, Ptgfrn, Ptpre, Ptprj, Ptprr, Pttg1, Purg, Nectin1, Pxdn, Pygm, Rab27b, Rad51, Rad54l, Rassf7, Rassf8, Rb1, Rbmx, Rbmx2, Reep3, Rem1, Ret, Retnlb, Rexo1, Rgs4, Rhox10, Rhox11, Rnf150, Rnf170, Rnf26, Rpa2, Rps6ka6, Rrm2, Rsph4a, Rtel1, Runx2, Rxfp4, Ryk, Samd4b, Samhd1, Samt4, Sass6, Scarf2, Scd3, Scgb1b15, Scgb1b17, Scgb1b19, Scgb1b20, Scgb2b17, Scnn1g, Sdc4, Sdhd, Sdr16c5, Sema4b, Senp1, Serpinb3b, Serpinb6b, Serpinb6d, Sertad4, Sez6, Sfpq, Sgo2a, Sh2d4a, Siah3, Six2, Ski, Skida1, Skint5, Skp2, Slain2, Slc14a1, Slc16a3, Slc25a10, Slc25a23, Slc26a4, Slc26a6, Slc2a3, Slc4a3, Slc6a14, Slco1a5, Slco3a1, Slfn3, Slfn9, Smim5, Smpd4, Smr2, Snapc5, Snrk, Snx25, Sp100, Spata31, Spata9, Spc25, Spdl1, Spint3 (PMID 34520793)
- Spz1, Srd5a1, Srf, Srrt, Srsf9, Ssc5d, Ssh1, Ssxb13, St18, St3gal5, St6galnac5, Stard13, Stk-ps2, Sugp2, Sult2a8, Suv39h1, Syna, Syt17, Syt6, Tacc3, Tafa1, Tas2r109, Tas2r138, Tbc1d14, Tbl1xr1, Tbpl2, Tbx20, Tceal5, Tcf19, Tcf3, Tchh, Tedc1, Teddm3, Tenm3, Tex13b, Tex35, Ticrr, Tirap, Tk1, Tmem131l, Tmem132a, Tmem255a, Tmem50b, Tmem64, Tmod4, Tmprss5, Topbp1, Tox, Tpi1, Trappc1, Trib2, Trim5, Trim68, Ro60, Trp53i11, Trp53inp2, Trpc5, Tspan18, Tspan8, Tspo2, Tti1, Ttk, Ttyh3, Tufm, Twsg1, Txnip, Tyms, Ubap2, Ubxn8, Ugt2b38, Uhmk1, Uhrf1, Ulbp1, Ung, Upf1, Uqcrh, Usp31, Vangl2, Vcl, Vegfd, Vip, Vmn1r211, Vmn1r212, Vmn2r19, Vmn2r2, Vmn2r23, Vmn2r36, Vmn2r94, Wdhd1, Wdr13, Wdr44, Wdr6, Wdr76, Wipf2, Wmp, Xcl1, Xirp2, Xkr7, Xrcc3, Xxylt1, Zc4h2, Zcchc14, Zfp493, Zfp568, Zic1, Zmiz1, Zranb3 (PMID 34520793)
- Acaca, Cd209e, Cd36, Cebpa, Fas, Gclc, Itgax, Lpl, Nqo1, Pparg, Scd1, Srebf1, Tnf (PMID 23401056)
- Abhd15, Acvrl1, Angptl2, Bid, Cd33, Cnnm3, Hif3a, Ndrg2, Nr1h3, Plin4, Prodh, Slc1a5 (PMID 35715053)
- Bdnf, Scn1a, Scn1b, Scn2a, Scn3a, Scn3b, Scn4b, Scn8a (PMID 27058123)
- Dio2, Slc16a2, Slc5a5, Tg, Tpo, Tshr (PMID 31683416)
- Kcnh2, Kcnj2 (PMID 30868487)
- Ngf (PMID 31841155)
- Sod1 (PMID 23892563)

The compound affects the expression of mRNA:
- A4galt, Abca7, Abcg4, Acat1, Aco2, Acvrl1, Adam33, Adamtsl1, Adgrv1, Adra2c, Aebp1, Aff1, Aga, Ager, Agk, Ago1, Agtrap, Ahnak, Ajuba, Akap13, Alpk1, Amz1, Angptl2, Angptl6, Ank1, Ankrd45, Antxr1, Antxr2, Anxa2, Apbb1, Apod, Arhgap29, Arhgef19, Armc8, Armh3, Asns, Atg4c, Atp2a1, Atp5f1c, Atp5pb, Atxn10, Axin2, Axl, B2m, B3gnt7, B4galnt4, B4galt1, Baiap3, Basp1, Baz2a, Bbox1, Bcl2l11, Bcs1l, Bdnf, Bmp7, Bnc2, Brsk1, Bst2, C1qtnf3, C3ar1, Cacng5, Calhm2, Calm2, Calr, Caml, Caskin1, Casp8, Cavin1, Cavin3, Cblb, Cbs, Ccdc47, Ccdc92, Ccdc92b, Cck, Ripk2, Ccl12, Ccl24, Ccnh, Ccsap, Cd109, Cd151, Cd28, Cd34, Cd40, Cd53, Cd68, Cd74, Cdc42bpg, Cdkl2, Celsr2, Chchd6, Chst2, Chst8, Chsy3, Cidea, Cinp, Cit, Clcn2, Cldn4, Cldn8, Clec1b, Clec2d, Clip2, Cln5, Cln8, Clpb, Clstn2, Clta, Cnih2, Col15a1, Col20a1, Col23a1, Col25a1, Coq3, Corin, Cped1, Cpne3, Cpq, Cpxm2, Creb3l1, Creb3l2, Cs, Csf1r, Csf2rb, Cspg5, Ctdsp2, Cthrc1, Ctnnal1, Ctns, Ctsa, Ctsk, Cul2, Cxcl12, Cxxc5, Cyb561d1, Cyb5r3, Cycs, Cyp4f16, Ferry3, Daam1, Dcaf8, Dcn, Dctn1, Ddr2, Ddx60, Decr2, Dennd1b, Dgat2, Dio3, Dip2a (PMID 37019170)
- Disp1, Dkkl1, Dlat, Dlgap3, Dlgap4, Dll1, Dnaja3, Dnajb11, Dok1, Dok2, Dok5, Ecm1, Eef2kmt, Efcab14, Efemp1, Ehd2, Elmod2, Elovl6, Elp3, Emc9, Epb41l4a, Eps8, Erbb2, Etnk2, Evc, Evl, Exoc6, Exoc7, Exog, Eya2, Faah, Fam114a1, Fam168a, Fam193b, Fam219b, Farsb, Fbln1, Fbxl20, Fbxo21, Fcer1g, Filip1, Fkbp7, Fkbp9, Flt3, Fmn1, Fn1, Fndc3b, Foxd1, Gal3st3, Gale, Gask1b, Gba1, Gbp6, Gbp8, Gbp9, Gimap9, Glis3, Glmp, Gna11, Gng5, Golim4, Got1, Got2, Gpr156, Gprc5a, Gpsm3, Gpx8, Grb10, Greb1, Grin2c, Gsdme, Gskip, Gsn, H6pd, Hap1, Hars1, Hexa, Hgfac, Hmgcl, Hsp90b1, Hspa12b, Hspa5, Id3, Idh3a, Idnk, Idua, Ifi204, Ifi207, Ifi27, Igf2r, Igsf9, Ikbkb, Il17ra, Il17re, Il21r, Isl2, Islr, Itga11, Itgal, Itgb8, Itpr3, Itpripl2, Kank2, Kat2a, Kat7, Kcnc4, Kcne4, Kcnj11, Kcnk12, Kcnk5, Kcnn1, Kcnu1, Kctd10, Kctd11, Kctd3, Kdelr3, Kdm7a, Kif17, Kiz, Klf16, Klhdc7a, Klhl22, Klhl35, Kndc1, Kremen1, Lactb, Lama2, Lama4, Lancl2, Laptm4b, Lats2, Lbh, Lck, Letm1, Limd1, Lman2, Lmbr1l, Lonrf1, Loxl2, Loxl3, Lpar1, Lpcat1, Lrpprc, Lum, Lysmd2, Lyz2, M6pr, Macc1, Maml1, Man1c1 (PMID 37019170)
- Man2b1, Map9, Mapkapk2, Mapkapk3, Mapre2, Marveld1, Matr3, Mcl1, Mdfi, Mdfic, Mdh1, Meaf6, Mecom, Meis3, Mfap3, Mmd, Mme, Mmp11, Mmp14, Mmp2, Mrc2, Mrs2, Msra, Mtfp1, Mtfr1, Mxra7, Mxra8, Myc, Myo1f, Myof, Naaladl2, Naip5, Nans, Nars1, Nckap1l, Ncoa7, Ncs1, Ndufa10, Ndufs5, Necab2, Nek9, Neto2, Nfat5, Nfatc1, Nhlrc3, Nkain4, Noa1, Nomo1, Nostrin, Npc2, Npr1, Npr2, Nr2c1, Nrip3, Nrp1, Ntn4, Nudt2, Oit3, Ola1, Ormdl2, Otud7b, P4ha1, P4hb, Pacs1, Palm, Papss1, Pard6b, Parva, Pax3, Pbxip1, Pccb, Pcdhgc5, Pcx, Pde3b, Pdhb, Pdhx, Pdia4, Pdia5, Pdia6, Pdlim1, Pdss1, Pdzk1ip1, Pecam1, Peli2, Pfkm, Pgm1, Pgpep1, Piezo1, Pkd2, Plce1, Plch1, Pld4, Plekha4, Pltp, Pmp22, Pnp, Pofut1, Poglut1, Pon3, Ppic, Ppp1r21, Ppp1r3b, Ppp2r1a, Ppp2r2c, Ppp3cb, Prelp, Prepl, Prkar2b, Prkcz, Prkg1, Prom1, Prrx1, Prss23, Prx, Pskh1, Psma3, Ptafr, Ptn, Ptpn1, Ptpn13, Ptpre, Rab29, Rabep1, Rac2, Ranbp10, Rap1gap, Rarg, Rasal1, Rassf3, Rassf4, Rassf7, Rassf8, Rbpj, Rbpms, Rcbtb1, Rcbtb2, Rdh10, Reep3, Rest, Rgl2, Rgp1, Rhbdd1, Rhebl1, Rho, Rhod, Rimoc1, Rims3, Rin3, Rnasel, Rnd1 (PMID 37019170)
- Rnf114, Rnf157, Rnft1, Rpp38, Rras, Rspo1, Rtn1, S100a11, Sbno2, Scara3, Scara5, Scarb1, Scin, Sdc4, Sdcbp, Sdf2l1, Selenon, Serf2, Sf3a3, Sft2d2, Sh3tc1, Sh3tc2, Shisa4, Shisal1, Shtn1, Siglec1, Simc1, Six4, Skida1, Slc16a10, Slc22a8, Slc25a4, Slc25a45, Slc29a2, Slc2a1, Slc31a1, Slc35f2, Slc35g1, Slc39a1, Slc45a3, Slc4a5, Slc66a3, Slc8b1, Slc9a5, Slfn2, Slfn8, Slpi, Slx4, Smad3, Smyd2, Snx10, Snx25, Snx33, Snx4, Sod1, Sod2, Sorbs3, Sox7, Sox8, Sox9, Sp110, Spata6, Sptb, Sqstm1, Srm, Ss18, Stag3, Stard3, Stat6, Stk36, Stx1b, Sub1, Sucla2, Sulf1, Surf4, Susd6, Syne2, Synpo, Sypl1, Syt9, Sytl1, Tapbp, Tatdn1, Tbc1d23, Tbcb, Tbccd1, Tcn2, Tcp11l1, Tead1, Tead4, Tent2, Tent5a, Tesk2, Tfcp2, Tgfbr2, Tgfbr3, Thbs2, Themis2, Thsd4, Tifa, Tirap, Tkt, Tlcd2, Tm4sf1, Tmbim1, Tmc6, Tmcc2, Tmed4, Tmem243, Tmem63a, Tmem98, Tnfaip8l1, Tnk2, Tns1, Tns4, Tomm70a, Top1mt, Tor1aip2, Trappc5, Trim12c, Trim46, Trip10, Trp53inp2, Trpc4ap, Trpt1, Trpv2, Trub1, Tspan31, Tspyl4, Ttc8, Twist2, Twsg1, Ubac1, Ube2n, Ube2o, Ube3c, Unc5a, Upk1b, Upk3bl, Uqcrc2, Usp14, Usp15, Usp22, Usp43, Usp5, Utrn, Uts2r, Vac14, Vash2, Vasn (PMID 37019170)
- Vdac1, Vdac3, Veph1, Vgf, Vill, Vim, Vps50, Vsig10, Wasf2, Wbp1, Wbp1l, Wdr12, Wdr26, Wdr31, Wfdc2, Wipf3, Wls, Wnt10b, Wnt9a, Wwc2, Xrcc3, Xylt1, Ywhae, Ywhah, Zbtb42, Zbtb47, Zfand6, Zfc3h1, Zfp219, Zfp36l1, Zfp36l2, Zfp710, Zfp839, Zfp871, Zfpm1, Zfyve1, Zkscan3, Zkscan8, Zswim4 (PMID 37019170)

The compound results in increased expression of protein:
- Atf4, Cybb, Il1b, Il6, Nos2, Tnf (PMID 35741090)
- Ca3, Prdx2, Uba52 (PMID 23892563)
- Bax, Trp53 (PMID 12628584)
- Cebpa, Pparg (PMID 28119079)
- Ddit3, Hspa5 (PMID 30247739)
- Casp12 (PMID 31841155)
- Drd1 (PMID 25630971)
- Hmox1 (PMID 22634059)
- Slc6a3 (PMID 16005927)
- Sqstm1 (PMID 34520793)
- Trh (PMID 31683416)

The compound results in decreased expression of protein:
- Ctsk, Nfatc1, Src (PMID 22634059)
- Psme4, Sod1 (PMID 23892563)
- Th, Tshb (PMID 31683416)
- Bcl2 (PMID 12628584)
- Ngf (PMID 31841155)
- Uqcrc1 (PMID 34520793)

The compound results in decreased phosphorylation of protein:
- Akt1 (PMID 31841155)
- Nfkbia (PMID 22634059)

The compound results in increased activity of protein:
- Casp3 (PMID 24217896)

The compound results in increased secretion of protein:
- Tnf (PMID 27655349)

Interactions in context:
- AKT activator SC79 inhibits the reaction [the compound results in decreased phosphorylation of AKT1 protein] (PMID 31841155)
- NGF protein inhibits the reaction [the compound results in decreased phosphorylation of AKT1 protein] (PMID 31841155)
- salubrinal inhibits the reaction [the compound results in increased expression of ATF4 protein] (PMID 35741090)
- the compound results in increased cleavage of and results in increased activity of CASP12 protein (PMID 30247739)
- salubrinal inhibits the reaction [the compound results in increased expression of CASP12 protein] (PMID 31841155)
- the compound results in increased cleavage of and results in increased activity of CASP3 protein (PMID 30247739)
- salubrinal inhibits the reaction [the compound results in increased activity of CASP3 protein] (PMID 31841155)
- salubrinal inhibits the reaction [the compound results in increased cleavage of and results in increased activity of CASP3 protein] (PMID 30247739)
- CES2E protein affects the metabolism of the compound (PMID 15123619)
- CHD8 protein affects the susceptibility to the compound (PMID 35365720)
- [CHD8 protein affects the susceptibility to the compound] which affects the expression of KDR mRNA (PMID 35365720)
- [CHD8 protein affects the susceptibility to the compound] which affects the expression of PTPRB mRNA (PMID 35365720)
- salubrinal inhibits the reaction [the compound results in increased expression of CYBB mRNA] (PMID 35741090)
- salubrinal inhibits the reaction [the compound results in increased expression of CYBB protein] (PMID 35741090)
- salubrinal inhibits the reaction [the compound results in increased expression of DDIT3 protein] (PMID 35741090)
- the compound inhibits the reaction [Epinephrine results in increased secretion of GCG protein alternative form] (PMID 40569082)
- salubrinal inhibits the reaction [the compound results in increased expression of IL1B mRNA] (PMID 35741090)
- salubrinal inhibits the reaction [the compound results in increased expression of IL1B protein] (PMID 35741090)
- salubrinal inhibits the reaction [the compound results in increased expression of IL6 mRNA] (PMID 35741090)
- salubrinal inhibits the reaction [the compound results in increased expression of IL6 protein] (PMID 35741090)
- the compound results in increased lipidation of and results in increased localization of MAP1LC3B protein (PMID 38040083)
- salubrinal inhibits the reaction [the compound results in decreased expression of NGF protein] (PMID 31841155)
- salubrinal inhibits the reaction [the compound results in increased expression of NOS2 protein] (PMID 35741090)
- the compound binds to and results in increased activity of NR1I2 protein (PMID 21115097)
- RYR1 protein mutant form results in increased susceptibility to the compound (PMID 31166131)
- the compound promotes the reaction [Ryanodine binds to RYR2 protein] (PMID 31166131)
- the compound results in increased expression of and results in increased ubiquitination of S100A6 protein (PMID 23892563)
- [the compound results in increased expression of SLC6A3 protein] which results in increased uptake of Dopamine (PMID 25630971)
- the compound promotes the reaction [bafilomycin A1 results in increased expression of SQSTM1 protein] (PMID 34520793)
- salubrinal inhibits the reaction [the compound results in increased expression of TNF mRNA] (PMID 35741090)
- salubrinal inhibits the reaction [the compound results in increased expression of TNF protein] (PMID 35741090)
- Tetrodotoxin inhibits the reaction [the compound results in increased secretion of TNF protein] (PMID 27655349)

Effects on cell and tissue processes:
- the compound results in increased activation of cysteine-type endopeptidase activity involved in apoptotic process, in Hippocampus (PMID 30247739)
- the compound results in increased activation of cysteine-type endopeptidase activity involved in apoptotic process, in Cerebral Cortex (PMID 30247739)
- salubrinal inhibits the reaction [the compound results in increased activation of cysteine-type endopeptidase activity involved in apoptotic process], in Hippocampus (PMID 30247739)
- salubrinal inhibits the reaction [the compound results in increased activation of cysteine-type endopeptidase activity involved in apoptotic process], in Cerebral Cortex (PMID 30247739)
- Acetylcysteine inhibits the reaction [the compound results in increased apoptotic process], in Thymocytes, Cells, Cultured (PMID 24217896)
- benzoylcarbonyl-aspartyl-glutamyl-valyl-aspartyl-fluoromethyl ketone inhibits the reaction [the compound results in increased apoptotic process], in Thymocytes, Cells, Cultured (PMID 24217896)
- Buthionine Sulfoximine promotes the reaction [the compound results in increased apoptotic process], in Thymocytes, Cells, Cultured (PMID 24217896)
- the compound results in increased apoptotic process, in Thymocytes, Cells, Cultured (PMID 24217896)
- the compound results in decreased calcium-mediated signaling using intracellular calcium source, in Cerebral Cortex, Neurons, Cells, Cultured (PMID 31166131)
- RYR1 protein mutant form promotes the reaction [the compound results in decreased calcium-mediated signaling using intracellular calcium source], in Cerebral Cortex, Neurons, Cells, Cultured (PMID 31166131)
- the compound inhibits the reaction [Dexamethasone results in increased cell death], in Pancreas, Cell Line (PMID 16644695)
- the compound results in decreased cell growth, in Thymocytes, Cells, Cultured (PMID 24217896)
- the compound results in decreased cell redox homeostasis, in Microglia, Cell Line (PMID 35741090)
- salubrinal inhibits the reaction [the compound results in decreased cell redox homeostasis], in Microglia, Cell Line (PMID 35741090)
- the compound results in decreased cysteine-type endopeptidase activity, in Brain, Neural Stem Cells, Cell Line, Tumor (PMID 38040083)
- the compound results in decreased defecation, in Intestines, Feces (PMID 40569082)
- the compound results in increased dendrite arborization, in Cerebral Cortex, Neurons, Cells, Cultured (PMID 31166131)
- the compound results in decreased endopeptidase activity, in Brain, Neural Stem Cells, Cell Line, Tumor (PMID 38040083)
- the compound inhibits the reaction [[Epinephrine results in increased glucagon secretion] which results in increased secretion of GCG protein alternative form], in Enteroendocrine Cells, Cell Line (PMID 40569082)
- the compound results in decreased glutathione biosynthetic process, in Thymocytes, Cells, Cultured (PMID 24217896)
- the compound results in decreased intestinal motility, in Intestines (PMID 40569082)
- the compound results in increased intrinsic apoptotic signaling pathway in response to endoplasmic reticulum stress, in Hippocampus, Neurons (PMID 31841155)
- [the compound results in increased negative regulation of neurogenesis] which results in decreased learning or memory, in Dentate Gyrus, Neurons (PMID 32976580)
- the compound results in increased lipid catabolic process, in Hippocampus (PMID 35741090)
- the compound results in increased locomotion involved in locomotory behavior (PMID 31683416)
- the compound promotes the reaction [Apomorphine results in increased locomotory behavior] (PMID 25630971)
- the compound promotes the reaction [SK&F 82958 results in increased locomotory behavior] (PMID 25630971)
- the compound results in increased locomotory behavior (PMID 25630971)
- eticlopride inhibits the reaction [the compound results in increased locomotory behavior] (PMID 25630971)
- Methylphenidate inhibits the reaction [the compound results in increased locomotory behavior] (PMID 25630971)
- Quinpirole inhibits the reaction [the compound results in increased locomotory behavior] (PMID 25630971)
- SCH 23390 inhibits the reaction [the compound results in increased locomotory behavior] (PMID 25630971)
- the compound results in increased microglial cell activation, in Hippocampus, Microglia (PMID 35741090)
- the compound results in decreased mitochondrial genome maintenance, in Neural Crest, Cell Line, Tumor (PMID 34520793)
- the compound affects mitochondrion localization, in Neural Crest, Cell Line, Tumor (PMID 34520793)
- [the compound affects mitochondrion localization] which results in increased protein targeting to vacuole involved in autophagy, in Neural Crest, Cell Line, Tumor (PMID 34520793)
- [[the compound affects mitochondrion localization] which results in increased protein targeting to vacuole involved in autophagy] which affects the localization of TOM20 protein, in Neural Crest, Cell Line, Tumor (PMID 34520793)
- the compound results in increased monoatomic ion transport, in Nervous System, Cell Line, Tumor (PMID 2167745)
- Diazepam inhibits the reaction [the compound results in increased monoatomic ion transport], in Nervous System, Cell Line, Tumor (PMID 2167745)
- Lidocaine inhibits the reaction [the compound results in increased monoatomic ion transport], in Nervous System, Cell Line, Tumor (PMID 2167745)
- Mephenesin inhibits the reaction [the compound results in increased monoatomic ion transport], in Nervous System, Cell Line, Tumor (PMID 2167745)
- Phenobarbital inhibits the reaction [the compound results in increased monoatomic ion transport], in Nervous System, Cell Line, Tumor (PMID 2167745)
- Phenytoin inhibits the reaction [the compound results in increased monoatomic ion transport], in Nervous System, Cell Line, Tumor (PMID 2167745)
- QX-314 inhibits the reaction [the compound results in increased monoatomic ion transport], in Nervous System, Cell Line, Tumor (PMID 2167745)
- Tetracaine inhibits the reaction [the compound results in increased monoatomic ion transport], in Nervous System, Cell Line, Tumor (PMID 2167745)
- Urethane inhibits the reaction [the compound results in increased monoatomic ion transport], in Nervous System, Cell Line, Tumor (PMID 2167745)
- Valproic Acid inhibits the reaction [the compound results in increased monoatomic ion transport], in Nervous System, Cell Line, Tumor (PMID 2167745)
- [benzyloxycarbonylleucyl-leucyl-leucine aldehyde results in increased susceptibility to the compound] which results in increased negative regulation of cell population proliferation, in Neural Crest, Cell Line, Tumor (PMID 34520793)
- the compound results in increased negative regulation of cell population proliferation, in Neural Crest, Cell Line, Tumor (PMID 34520793)
- [the compound results in increased susceptibility to benzyloxycarbonylleucyl-leucyl-leucine aldehyde] which results in increased negative regulation of cell population proliferation, in Neural Crest, Cell Line, Tumor (PMID 34520793)
- the compound results in increased negative regulation of mitochondrial membrane potential, in Neural Crest, Cell Line, Tumor (PMID 34520793)
- the compound results in increased negative regulation of mitochondrial membrane potential, in Brain, Neural Stem Cells, Cell Line, Tumor (PMID 38040083)
- the compound results in increased negative regulation of neuronal action potential, in Cerebral Cortex, Neurons, Cells, Cultured (PMID 31166131)
- the compound results in increased negative regulation of proteasomal protein catabolic process, in Neural Crest, Cell Line, Tumor (PMID 34520793)
- the compound results in increased positive regulation of adipose tissue development, in 3T3-L1 Cells (PMID 35715053)
- the compound results in increased positive regulation of apoptotic process, in Neural Crest, Cell Line, Tumor (PMID 34520793)
- the compound results in increased positive regulation of autophagosome assembly, in Neural Crest, Cell Line, Tumor (PMID 34520793)
- the compound results in increased positive regulation of axon extension, in Cerebral Cortex, Neurons, Cells, Cultured (PMID 31166131)
- RYR1 protein mutant form promotes the reaction [the compound results in increased positive regulation of axon extension], in Cerebral Cortex, Neurons, Cells, Cultured (PMID 31166131)
- the compound results in increased positive regulation of mitophagy, in Neural Crest, Cell Line, Tumor (PMID 34520793)
- the compound results in increased positive regulation of neuroinflammatory response, in Hippocampus (PMID 35741090)
- the compound promotes the reaction [1-Methyl-4-phenyl-1,2,3,6-tetrahydropyridine results in increased positive regulation of neuron death], in Brain, Dopaminergic Neurons (PMID 25630971)
- the compound inhibits the reaction [Adenosine Monophosphate results in increased positive regulation of protein serine/threonine kinase activity], in 3T3-L1 Cells (PMID 28119079)
- the compound results in increased positive regulation of protein ubiquitination, in Neural Crest, Cell Line, Tumor (PMID 34520793)
- the compound results in increased positive regulation of reactive oxygen species biosynthetic process, in Microglia, Cell Line (PMID 35741090)
- salubrinal inhibits the reaction [the compound results in increased positive regulation of reactive oxygen species biosynthetic process], in Microglia, Cell Line (PMID 35741090)
- the compound results in increased positive regulation of sequestering of triglyceride, in 3T3-L1 Cells (PMID 28119079, 35715053)
- the compound results in increased positive regulation of sodium ion import across plasma membrane, in Microglia, Cell Line (PMID 27655349)
- Tetrodotoxin inhibits the reaction [the compound results in increased positive regulation of sodium ion import across plasma membrane], in Microglia, Cell Line (PMID 27655349)
- the compound results in increased positive regulation of tumor necrosis factor production, in Microglia, Cell Line (PMID 27655349)
- Tetrodotoxin inhibits the reaction [the compound results in increased positive regulation of tumor necrosis factor production], in Microglia, Cell Line (PMID 27655349)
- bafilomycin A1 promotes the reaction [the compound results in increased protein lipidation involved in autophagosome assembly], in Neural Crest, Cell Line, Tumor (PMID 34520793)
- Chloroquine promotes the reaction [the compound results in increased protein lipidation involved in autophagosome assembly], in Neural Crest, Cell Line, Tumor (PMID 34520793)
- the compound promotes the reaction [bafilomycin A1 results in increased protein lipidation involved in autophagosome assembly], in Neural Crest, Cell Line, Tumor (PMID 34520793)
- the compound promotes the reaction [Chloroquine results in increased protein lipidation involved in autophagosome assembly], in Neural Crest, Cell Line, Tumor (PMID 34520793)
- the compound results in increased protein lipidation involved in autophagosome assembly, in Neural Crest, Cell Line, Tumor (PMID 34520793)
- the compound results in increased reactive oxygen species biosynthetic process, in Thymocytes, Cells, Cultured (PMID 24217896)
- the compound results in decreased regulation of membrane depolarization during cardiac muscle cell action potential, in Embryo, Mammalian, Myocytes, Cardiac (PMID 30868487)
- the compound affects swimming behavior (PMID 31683416)
- the compound affects thyroid hormone metabolic process, in Serum (PMID 31683416)
- [the compound affects thyroid hormone metabolic process] which results in decreased abundance of Thyroxine, in Serum (PMID 31683416)
- [the compound affects thyroid hormone metabolic process] which results in decreased abundance of Triiodothyronine, in Serum (PMID 31683416)

Compound: decamethrin (MeSH C017180)
